Organism: Homo sapiens

Regulation collected from pathway and interaction resources:
Signalling regulators without a cited paper, each inhibits [this gene product]: HDGF [Wang]
AR (Androgen receptor) regulates transcription of [this gene product] [HTRIdb; PMID 20610535]
HDGF (Hepatoma-derived growth factor) represses transcription of [this gene product] [ExTRI, TRRUST; PMID 19162039]
MEF2C (Myocyte-specific enhancer factor 2C) induces transcription of [this gene product] [ExTRI, Pavlidis2021; PMID 15890826]
SRF (Serum response factor) induces transcription of [this gene product] [ExTRI, NTNU.Curated; PMID 19783823]
Binding partners, no direction known: ADSS2 [HINT, IntAct, Lit-BM-17; PMID 33961781, 23455924]; BHLHE40 [HuRI, IntAct; PMID 25416956, 29892012, 31515488, 32296183]; FAM204A [HuRI, IntAct; PMID 23455924, 32296183]; UTP14A [HuRI, IntAct; PMID 23455924, 32296183]

Intercellular roles and location: intracellular

Target: SMYD1
Identifier: Q8NB12
Protein name: Histone-lysine N-methyltransferase SMYD1